leucine rich repeat kinase 2
Class: enzyme
Family: Leucine-rich repeat kinase (LRRK) family
Genes: human LRRK2; mouse Lrrk2; rat Lrrk2

Ligands:
BOS172722 (inhibitor, inhibition; pIC50 7.3; human; PMID 30199249)
DCLK1-IN-1 (inhibitor, inhibition; pIC50 5.2; human; PMID 32251410)
EB-42168 (inhibitor, inhibition; pIC50 9.0; human; PMID 33197196)
EB-42168 (inhibitor, inhibition; pIC50 6.8; human; PMID 33197196)
EB-42486 (inhibitor, inhibition; pIC50 8.5; human; PMID 33197196)
EB-42486 (inhibitor, inhibition; pIC50 6.0; human; PMID 33197196)
GNE-0877 (inhibitor, inhibition, selective; pKi 9.1; human; PMID 24354345)
GNE-7915 (inhibitor, binding; pKi 9.0; human; PMID 24354345)
GNE-7915 (inhibitor, inhibition, selective; pIC50 8.1; human; PMID 24354345)
GNE-9605 (inhibitor, inhibition; pIC50 7.7; human; PMID 24354345)
GSK2646264 (inhibitor, inhibition; pIC50 5.4; human; PMID 30249354)
HG-10-102-01 (inhibitor, inhibition; pIC50 7.9; human)
HG-10-102-01 (inhibitor, inhibition; pIC50 7.6; human)
HG-10-102-01 (inhibitor, inhibition, selective; pKi 8.5; human; PMID 22591441)
JAK3 inhibitor VI (inhibitor, inhibition; pIC50 7.7; human)
JH-XII-03-02 (inhibitor, inhibition; pIC50 9.0; human; PMID 37591317)
LRRK2 inhibitor 6 [PMID: 40353293] (inhibitor, inhibition; pIC50 7.5; human; PMID 40353293)
LRRK2-IN-1 (inhibitor, inhibition, selective; pIC50 7.9; human; PMID 21378983)
LRRK2-IN-1 (inhibitor, inhibition, selective; pKi 8.2; human; PMID 23721803)
MLI-2 (inhibitor, inhibition, selective; pIC50 8.2; human; PMID 28245354)
NIK SMI1 (inhibitor, inhibition; pKi 6.6; human; PMID 29330524)
NIK inhibitor 12f (inhibitor, inhibition; pIC50 7.0; human; PMID 32479083)
PF-06447475 (inhibitor, inhibition, selective; pIC50 8.5; human; PMID 25353650)
PF-06454589 (inhibitor, inhibition; pIC50 7.9; human; PMID 25353650)
TTT-3002 (inhibitor, inhibition; pIC50 9.1; human; PMID 23065705)
URMC-099 (inhibitor, inhibition; pIC50 8.0; human; PMID 24044867)
XL01126 (inhibitor, inhibition; human)
XMD-12 (inhibitor, inhibition; pIC50 7.5; human; PMID 21992004)
compound 20 [PMID: 30998356] (inhibitor, inhibition; pIC50 9.0; human; PMID 30998356)
liradasertib (inhibitor, inhibition; pIC50 7.5; human)
pelerasertib (inhibitor, inhibition; pIC50 7.3; human)